SNAPIN: innate immunity interactions
Curated in InnateDB. Organism: Homo sapiens.

IKBKAP interacts with SNAPIN (physical association). two hybrid, PMID 16169070
SNAPIN interacts with TLR2 (physical association). comigration in gel electrophoresis, PMID 22523426